TRIM27 (tripartite motif containing 27)
Homo sapiens, CollecTRI2

Regulator class: transcription cofactor
Content: signed links from curated resources and from text mining of abstracts (ExTRI2); counts in brackets are statements of an increase or a decrease

Activated targets (41):
- RUNX1 (RUNX family transcription factor 1): ExTRI2; PMID 29897614
- AKT1 (AKT serine/threonine kinase 1): ExTRI2 (4 up, 0 down); PMID 35311628, 26568293, 23419514, 29767249
- IL1B (interleukin 1 beta): ExTRI2 (3 up, 0 down); PMID 33385414
- VIM (vimentin): ExTRI2; PMID 31705021
- TNF (tumor necrosis factor): ExTRI2; PMID 34695898
- PARPBP (PARP1 binding protein): ExTRI2; PMID 30811978
- GSK3B (glycogen synthase kinase 3 beta): ExTRI2; PMID 35311628
- SOCS2 (suppressor of cytokine signaling 2): ExTRI2; PMID 29897614
- CCND1 (cyclin D1): ExTRI2; PMID 16945332
- SPI1 (Spi-1 proto-oncogene): ExTRI2; PMID 29897614
- CEBPG (CCAAT enhancer binding protein gamma): ExTRI2; PMID 29897614
- RELA (RELA proto-oncogene, NF-kB subunit): ExTRI2; PMID 35962797
- STAT3 (signal transducer and activator of transcription 3): ExTRI2 (7 up, 0 down); PMID 36796734, 30143645, 35753056, 31747314
- NRAS (NRAS proto-oncogene, GTPase): ExTRI2; PMID 29897614
- PGR (progesterone receptor): ExTRI2; PMID 16945332
- ZNF165 (zinc finger protein 165): ExTRI2; PMID 32515734
- NOX4 (NADPH oxidase 4): ExTRI2 (3 up, 0 down); PMID 35962797
- NFKB2 (nuclear factor kappa B subunit 2): ExTRI2; PMID 35024584
- FOXO1 (forkhead box O1): ExTRI2; PMID 30811978
- JUN (Jun proto-oncogene, AP-1 transcription factor subunit): GOA; PMID 23077300
- ITGB1 (integrin subunit beta 1): ExTRI2 (2 up, 0 down); PMID 24794433
- HMGB1 (high mobility group box 1): ExTRI2; PMID 36796734
- DDIT3 (DNA damage inducible transcript 3): ExTRI2; PMID 27470132
- RPS6KB1 (ribosomal protein S6 kinase B1): ExTRI2; PMID 35311628
- SRY (sex determining region Y): ExTRI2; PMID 26857553
- TXNIP (thioredoxin interacting protein): ExTRI2; PMID 30811978, 19351825
- MTOR (mechanistic target of rapamycin kinase): ExTRI2; PMID 35311628
- RET (ret proto-oncogene): ExTRI2; PMID 1437549
- HSPA5 (heat shock protein family A (Hsp70) member 5): ExTRI2; PMID 27470132
- EIF2AK3 (eukaryotic translation initiation factor 2 alpha kinase 3): ExTRI2; PMID 27470132
- NPPB (natriuretic peptide B): ExTRI2; PMID 35311628
- ATF4 (activating transcription factor 4): ExTRI2; PMID 27470132
- XIST (X inactive specific transcript): ExTRI2; PMID 26857553
- BIRC5 (baculoviral IAP repeat containing 5): ExTRI2; PMID 32825933
- NPPA (natriuretic peptide A): ExTRI2; PMID 35311628
- DTX3L (deltex E3 ubiquitin ligase 3L): ExTRI2 (2 up, 0 down); PMID 26033450
- NANOG (Nanog homeobox): ExTRI2; PMID 31513343
- ADAM8 (ADAM metallopeptidase domain 8): ExTRI2; PMID 29897614
- CBFB (core-binding factor subunit beta): ExTRI2; PMID 29897614
- PDGFRB (platelet derived growth factor receptor beta): ExTRI2 (4 up, 0 down); PMID 32162409
- DEK (DEK proto-oncogene): ExTRI2; PMID 29897614

Repressed targets (19):
- MBD2 (methyl-CpG binding domain protein 2): ExTRI2; PMID 17049487
- NOD2 (nucleotide binding oligomerization domain containing 2): ExTRI2 (1 up, 1 down); PMID 22829933
- EGFR (epidermal growth factor receptor): ExTRI2; PMID 37307465
- MLH1 (mutL homolog 1): ExTRI2; PMID 17049487
- RIPK1 (receptor interacting serine/threonine kinase 1): ExTRI2 (2 up, 1 down); PMID 26607717
- TP53 (tumor protein p53): ExTRI2 (1 up, 1 down); PMID 33865220
- MAPK14 (mitogen-activated protein kinase 14): ExTRI2; PMID 26568293
- TNFSF10 (TNF superfamily member 10): ExTRI2; PMID 23419514
- CDKN2A (cyclin dependent kinase inhibitor 2A): ExTRI2; PMID 17049487
- SOCS3 (suppressor of cytokine signaling 3): ExTRI2; PMID 29897614
- CASP3 (caspase 3): ExTRI2 (2 up, 1 down); PMID 33385414, 33865220
- CISH (cytokine inducible SH2 containing protein): ExTRI2; PMID 29897614
- TBK1 (TANK binding kinase 1): ExTRI2; PMID 26358190
- LATS2 (large tumor suppressor kinase 2): ExTRI2; PMID 32825933
- KCNN4 (potassium calcium-activated channel subfamily N member 4): ExTRI2 (0 up, 2 down); PMID 22645315, 22128329
- PPARG (peroxisome proliferator activated receptor gamma): ExTRI2 (1 up, 1 down); PMID 33385414
- PDCD4 (programmed cell death 4): ExTRI2; PMID 35583010
- FCER1A (Fc epsilon receptor Ia): ExTRI2; PMID 22645315
- SCGB2B3P (secretoglobin family 2B member 3, pseudogene): ExTRI2; PMID 22128329

Targets with no sign in the literature, given a positive sign by the database's default rules (10):
- SRF (serum response factor): ExTRI2; PMID 21637294
- BMP4 (bone morphogenetic protein 4): ExTRI2; PMID 15473985
- CRHR1 (corticotropin releasing hormone receptor 1): ExTRI2; PMID 28432958
- BEST1 (bestrophin 1): ExTRI2; PMID 15218265
- TH (tyrosine hydroxylase): ExTRI2; PMID 15257143
- PTEN (phosphatase and tensin homolog): ExTRI2; PMID 23419514
- ULK1 (unc-51 like autophagy activating kinase 1): ExTRI2; PMID 35897149, 35670107
- ESR1 (estrogen receptor 1): ExTRI2; PMID 16945332
- HLA-C (major histocompatibility complex, class I, C): ExTRI2; PMID 37872228
- TFF1 (trefoil factor 1): ExTRI2; PMID 16945332
